pegvisomant
Rattus norvegicus, Comparative Toxicogenomics Database, MeSH C406545

Interactions in context:
- pegvisomant inhibits the reaction [GH1 protein results in increased phosphorylation of STAT5A protein] (PMID 18388193)
- pegvisomant inhibits the reaction [GH1 protein results in increased transport of [Sodium co-treated with Chlorides]] (PMID 18388193)
